MNXR195248: reaction in the MetaNetX namespace

Reaction: Papain-like protease + ORF3 protein = ORF3 protein-Papain-like protease complex
Not balanced or not checked.
Compounds:
- Papain-like protease (MNXM1137389; sabiorkM:31925)
- ORF3 protein (MNXM1137526; sabiorkM:32326)
- ORF3 protein-Papain-like protease complex (MNXM1137525; sabiorkM:32325)
EC numbers: 3.4.22

The same reaction in each source database:
- SABIO-RK 15878: Papain-like protease + ORF3 protein = ORF3 protein-Papain-like protease complex
